MIBiG BGC0000776: lipopolysaccharide

Organism: Escherichia coli (NCBI taxon 562)
Biosynthetic class: saccharide
Locus: AJ426044.2
Annotation: completeness unknown, quality questionable.

Compounds
lipopolysaccharide: C205H366N3O117P5, 4897.1470 Da; SMILES CCCCCCCCCCCCCCCC1[C@H](OC([C@H]([C@@H]1OC(=O)CC(CCCCCCCCCCC)O)O)CO[C@H]2[C@H](C([C@@H](C(O2)CO[C@@]3(CC([C@H](C(O3)C(CO)O)O[C@H]4[C@@H](C([C@@H](C(O4)C(CO)O)OP(=O)(O)OP(=O)(O)OCCN)O[C@@H]5[C@@H](C([C@@H](C(O5)C(CO[C@@H]6[C@@H](C([C@](CO6)(C(CO)O)O)O)O)O)OP(=O)(O)O)O[C@@H]7C(C([C@@H](C(O7)CO[C@@H]8C(C([C@H](C(O8)CO)O)O)O)O)O[C@@H]9C(C([C@H](C(O9)CO)O)O)O[C@@H]1C(C([C@@H](C(O1)CO)O[C@@H]1C(C([C@H](C(O1)CO)O)OC1[C@@H](C(C([C@@H](O1)C)O[C@@H]1C(C([C@@H](C(O1)CO)O)O[C@@H]1C(C[C@H](C(O1)C)O)O)O[C@@H]1C(C([C@H](C(O1)CO)O)O)O)O)O)O)O)O[C@@H]1[C@H](C([C@@H](C(O1)CO)O)O)NC(=O)C)O)O)O)O[C@@]1(CC([C@H](C(O1)C(CO)O)O)O[C@@]1(CC([C@H](C(O1)C(CO)O)O)O)C(=O)O)C(=O)O)C(=O)O)OP(=O)(O)O)OC(=O)CC(CCCCCCCCCCC)OC(=O)CCCCCCCCCCCCC)NC(=O)CC(CCCCCCCCCCC)OC(=O)CCCCCCCCCCC)CP(=O)(O)O; database ids pubchem:11970143

Genes, in cluster order
waaA (CAD19780.2; 425 aa, - strand): KDO transferase. predicted role: biosynthetic, additional; domains Glycos_transf_1
waaQ (CAD19781.1; 340 aa, + strand): heptosyl-III-transferase. predicted role: biosynthetic, additional; domains Glyco_transf_9
waaG (CAD19782.1; 374 aa, + strand): UDP-glucose:(heptosyl)LPS alpha-1,3-glucosyltransferase. predicted role: biosynthetic, additional; domains Glycos_transf_1
waaP (CAD19783.1; 265 aa, + strand): heptosyl-I-kinase
waaO (CAD19784.1; 338 aa, + strand): UDP-glucose:(glucosyl)LPS alpha-1,3-glucosyltransferase. predicted role: biosynthetic, additional; domains Glyco_transf_8, Glyco_transf_8C
waaT (CAD19785.1; 331 aa, + strand): UDP-galactose:(glucosyl)LPS alpha-1,2-galactosyltransferase. predicted role: biosynthetic, additional; domains Glyco_transf_8, Glyco_transf_8C
waaY (CAD19786.1; 230 aa, + strand): heptosyl-II-kinase
waaW (CAD19787.1; 342 aa, + strand): UDP-galactose:(galactosyl)LPS alpha-1,2-galactosyltransferase. predicted role: biosynthetic, additional; domains Glyco_transf_8, Glyco_transf_8C
waaV (CAD19788.1; 327 aa, + strand): beta-1,3-glucosyltransferase. predicted role: biosynthetic, additional; domains Glycos_transf_2
waaL (CAD19789.1; 417 aa, + strand): putative lipid A-core surface polymer ligase. predicted role: biosynthetic, additional; domains Wzy_C
waaC (CAD19790.2; 308 aa, - strand): heptosyl-I-transferase. predicted role: biosynthetic, additional; domains Glyco_transf_9

References: PMID 12374825